EC 1.1.1.126: 2-dehydro-3-deoxy-D-gluconate 6-dehydrogenase

Reaction catalysed:
- 2-dehydro-3-deoxy-D-gluconate + NADP(+) = (4S,5S)-4,5-dihydroxy-2,6-dioxohexanoate + NADPH + H(+)
Other names: 2-keto-3-deoxy-D-gluconate dehydrogenase
Class: Oxidoreductases (EC 1.-.-.-) > Acting on the CH-OH group of donors (EC 1.1.-.-) > With NAD(+) or NADP(+) as acceptor (EC 1.1.1.-)
Rhea reactions: 2-dehydro-3-deoxy-D-gluconate + NADP(+) = (4S,5S)-4,5-dihydroxy-2,6-dioxohexanoate + NADPH + H(+) (RHEA:15109)
